Cadmium (part 22 of 30)
Mus musculus, Comparative Toxicogenomics Database, MeSH D002104

- [Cadmium Chloride results in increased abundance of Cadmium] which results in decreased expression of SPATA17 mRNA (PMID 28111341)
- [Cadmium Chloride results in increased abundance of Cadmium] which results in decreased expression of SPATA2 mRNA (PMID 28111341)
- [Cadmium Chloride results in increased abundance of Cadmium] which results in increased expression of SPATA2L mRNA (PMID 37236586)
- [Cadmium Chloride results in increased abundance of Cadmium] which results in increased expression of SPATA6L mRNA (PMID 37236586)
- [Cadmium Chloride results in increased abundance of Cadmium] which results in increased expression of SPCS1 mRNA (PMID 37236586)
- [Cadmium Chloride results in increased abundance of Cadmium] which results in decreased expression of SPCS3 mRNA (PMID 37236586)
- [Tetradecanoylphorbol Acetate co-treated with [Cadmium Chloride results in increased abundance of Cadmium]] affects the expression of SPEER2 mRNA (PMID 31904401)
- [Cadmium Chloride results in increased abundance of Cadmium] which results in increased expression of SPEER4E2 mRNA (PMID 28111341)
- [Cadmium Chloride results in increased abundance of Cadmium] which results in decreased expression of SPHK2 mRNA (PMID 28111341, 37236586)
- [Cadmium Chloride results in increased abundance of Cadmium] which results in decreased expression of SPIN1 mRNA (PMID 37236586)
- [Cadmium Chloride results in increased abundance of Cadmium] which results in decreased expression of SPMIP4 mRNA (PMID 37236586)
- [Cadmium Chloride results in increased abundance of Cadmium] which results in increased expression of SPN mRNA (PMID 37325564)
- [Cadmium Chloride results in increased abundance of Cadmium] which results in decreased expression of SPOCK1 mRNA (PMID 37325564)
- [Cadmium Chloride results in increased abundance of Cadmium] which results in decreased expression of SPON2 mRNA (PMID 37236586)
- [Cadmium Chloride results in increased abundance of Cadmium] which results in increased expression of SPOP mRNA (PMID 37236586)
- [Cadmium Chloride results in increased abundance of Cadmium] which results in decreased expression of SPOPL mRNA (PMID 37236586)
- [Tetradecanoylphorbol Acetate co-treated with [Cadmium Chloride results in increased abundance of Cadmium]] affects the expression of SPP1 mRNA (PMID 31904401)
- [Cadmium Chloride results in increased abundance of Cadmium] which results in decreased expression of SPPL2B mRNA (PMID 37236586)
- [Cadmium Chloride results in increased abundance of Cadmium] which results in increased expression of SPR mRNA (PMID 37236586)
- [Cadmium Chloride results in increased abundance of Cadmium] which results in increased expression of SPRING1 mRNA (PMID 37236586)
- [Cadmium Chloride results in increased abundance of Cadmium] which results in increased expression of SPRY4 mRNA (PMID 37236586)
- [Cadmium Chloride results in increased abundance of Cadmium] which affects the expression of SPRYD7 mRNA (PMID 28111341)
- [Cadmium Chloride results in increased abundance of Cadmium] which results in decreased expression of SPSB3 mRNA (PMID 37236586)
- [Cadmium Chloride results in increased abundance of Cadmium] which results in increased expression of SPSB4 mRNA (PMID 37236586)
- [Cadmium Chloride results in increased abundance of Cadmium] which results in decreased expression of SPTAN1 mRNA (PMID 28111341)
- [Cadmium Chloride results in increased abundance of Cadmium] which results in increased expression of SPTBN2 mRNA (PMID 37236586)
- [Cadmium Chloride results in increased abundance of Cadmium] which results in decreased expression of SPTSSA mRNA (PMID 37236586)
- [Cadmium Chloride results in increased abundance of Cadmium] which results in increased expression of SPTSSA mRNA (PMID 37325564)
- [Cadmium Chloride results in increased abundance of Cadmium] which results in increased expression of SQLE mRNA (PMID 37236586)
- 3-(2,4-dichloro-5-methoxyphenyl)-2-sulfanyl-4(3H)-quinazolinone inhibits the reaction [[Cadmium Chloride results in increased abundance of Cadmium] which results in increased expression of SQSTM1 protein] (PMID 34952138)
- Acetylcysteine inhibits the reaction [Cadmium results in increased ubiquitination of SQSTM1 protein] (PMID 31521246)
- benzyloxycarbonylleucyl-leucyl-leucine aldehyde promotes the reaction [Cadmium results in increased ubiquitination of SQSTM1 protein] (PMID 31521246)
- [Cadmium Chloride results in increased abundance of Cadmium] which results in decreased expression of SQSTM1 mRNA (PMID 28111341)
- [Cadmium Chloride results in increased abundance of Cadmium] which results in decreased expression of SQSTM1 protein (PMID 36336208)
- [Cadmium Chloride results in increased abundance of Cadmium] which results in increased expression of SQSTM1 mRNA (PMID 36336035)
- [Cadmium Chloride results in increased abundance of Cadmium] which results in increased expression of SQSTM1 protein (PMID 31862506, 32935165, 34952138)
- CDN1163 inhibits the reaction [Cadmium results in increased expression of SQSTM1 protein] (PMID 36983052)
- [Chloroquine results in increased abundance of Cadmium] which results in increased expression of SQSTM1 protein (PMID 32935165)
- Hemin promotes the reaction [Cadmium results in increased ubiquitination of SQSTM1 protein] (PMID 31521246)
- [Sirolimus co-treated with Cadmium] results in decreased expression of SQSTM1 protein (PMID 37148155)
- [Cadmium Chloride results in increased abundance of Cadmium] which results in decreased expression of SRA1 mRNA (PMID 37236586)
- [Cadmium Chloride results in increased abundance of Cadmium] which results in increased expression of SRBD1 mRNA (PMID 37236586)
- [Cadmium Chloride results in increased abundance of Cadmium] which results in decreased expression of SRCIN1 mRNA (PMID 37325564)
- [Cadmium Chloride results in increased abundance of Cadmium] which results in increased expression of SRD5A1 mRNA (PMID 37236586)
- [Cadmium Chloride results in increased abundance of Cadmium] which results in increased expression of SREBF1 mRNA (PMID 37236586)
- [Cadmium Chloride results in increased abundance of Cadmium] which results in increased expression of SREBF2 mRNA (PMID 37236586)
- [Cadmium co-treated with Arsenic co-treated with Mercury co-treated with Diclofenac co-treated with flumequine] results in increased expression of SREBF2 mRNA (PMID 38945390)
- Sodium Selenite inhibits the reaction [[Cadmium co-treated with Arsenic co-treated with Mercury co-treated with Diclofenac co-treated with flumequine] results in increased expression of SREBF2 mRNA] (PMID 38945390)
- [Cadmium Chloride results in increased abundance of Cadmium] which results in decreased expression of SRF mRNA (PMID 37236586)
- [Cadmium Chloride results in increased abundance of Cadmium] which results in decreased expression of SRFBP1 mRNA (PMID 28111341)
- [Cadmium Chloride results in increased abundance of Cadmium] which results in decreased expression of SRGAP1 mRNA (PMID 37236586)
- [Cadmium Chloride results in increased abundance of Cadmium] which results in decreased expression of SRGN mRNA (PMID 37236586)
- [Cadmium Chloride results in increased abundance of Cadmium] which results in increased expression of SRL mRNA (PMID 37236586)
- [Cadmium Chloride results in increased abundance of Cadmium] which results in increased expression of SRP54A mRNA (PMID 37236586)
- [Cadmium Chloride results in increased abundance of Cadmium] which results in decreased expression of SRPK1 mRNA (PMID 37325564)
- [Cadmium Chloride results in increased abundance of Cadmium] which results in increased expression of SRPK2 mRNA (PMID 28111341)
- [Cadmium Chloride results in increased abundance of Cadmium] which results in decreased expression of SRRM1 mRNA (PMID 37236586)
- [Cadmium Chloride results in increased abundance of Cadmium] which results in decreased expression of SRRM2 mRNA (PMID 37236586, 37325564)
- [Cadmium Chloride results in increased abundance of Cadmium] which results in decreased expression of SRRT mRNA (PMID 37236586, 37325564)
- [Cadmium Chloride results in increased abundance of Cadmium] which results in decreased expression of SRSF1 mRNA (PMID 28111341)
- [Cadmium Chloride results in increased abundance of Cadmium] which affects the expression of SRSF10 mRNA (PMID 28111341)
- [Cadmium Chloride results in increased abundance of Cadmium] which results in decreased expression of SRSF2 mRNA (PMID 37236586)
- [Cadmium Chloride results in increased abundance of Cadmium] which results in decreased expression of SRSF3 mRNA (PMID 37236586)
- [Cadmium Chloride results in increased abundance of Cadmium] which results in decreased expression of SSBP3 mRNA (PMID 37236586, 37325564)
- [Cadmium Chloride results in increased abundance of Cadmium] which results in increased expression of SSBP4 mRNA (PMID 37325564)
- [Cadmium Chloride results in increased abundance of Cadmium] which results in increased expression of SSH2 mRNA (PMID 37236586)
- [Cadmium Chloride results in increased abundance of Cadmium] which results in decreased expression of SSR2 mRNA (PMID 28111341, 37236586)
- [Cadmium Chloride results in increased abundance of Cadmium] which results in increased expression of SSR3 mRNA (PMID 37325564)
- [Cadmium Chloride results in increased abundance of Cadmium] which results in decreased expression of ST3GAL1 mRNA (PMID 37236586)
- [Cadmium Chloride results in increased abundance of Cadmium] which results in increased expression of ST3GAL4 mRNA (PMID 37325564)
- [Cadmium Chloride results in increased abundance of Cadmium] which results in increased expression of ST6GAL1 mRNA (PMID 37325564)
- [Cadmium Chloride results in increased abundance of Cadmium] which results in increased expression of ST7L mRNA (PMID 28111341)
- [Cadmium Chloride results in increased abundance of Cadmium] which results in increased expression of STAB1 mRNA (PMID 37236586)
- [Cadmium Chloride results in increased abundance of Cadmium] which results in decreased expression of STAM mRNA (PMID 37236586)
- [Cadmium Chloride results in increased abundance of Cadmium] which results in decreased expression of STAMBP mRNA (PMID 37236586)
- [Cadmium Chloride results in increased abundance of Cadmium] which results in decreased expression of STAR protein (PMID 32199951)
- pifithrin inhibits the reaction [[Cadmium Chloride results in increased abundance of Cadmium] which results in decreased expression of STAR protein] (PMID 32199951)
- pyrazolanthrone inhibits the reaction [[Cadmium Chloride results in increased abundance of Cadmium] which results in decreased expression of STAR protein] (PMID 32199951)
- [Cadmium Chloride results in increased abundance of Cadmium] which results in increased expression of STARD4 mRNA (PMID 37236586)
- [Cadmium Chloride results in increased abundance of Cadmium] which results in decreased expression of STARD5 mRNA (PMID 37325564)
- [Cadmium Chloride results in increased abundance of Cadmium] which results in increased expression of STARD5 mRNA (PMID 37236586)
- [Cadmium Chloride results in increased abundance of Cadmium] which results in decreased expression of STARD6 mRNA (PMID 28111341)
- [Cadmium Chloride results in increased abundance of Cadmium] which results in decreased expression of STARD9 mRNA (PMID 37325564)
- [Cadmium Chloride results in increased abundance of Cadmium] which results in increased phosphorylation of and affects the localization of STAT1 protein (PMID 32917723)
- [Cadmium co-treated with Dietary Fats] results in increased phosphorylation of STAT1 protein (PMID 34998821)
- [Cadmium Chloride results in increased abundance of Cadmium] which results in decreased expression of STAT5B mRNA (PMID 37236586)
- [Cadmium Chloride results in increased abundance of Cadmium] which results in decreased expression of STAT6 mRNA (PMID 37325564)
- [Cadmium Chloride results in increased abundance of Cadmium] which results in increased expression of STAT6 mRNA (PMID 37236586)
- [Cadmium Chloride results in increased abundance of Cadmium] which affects the expression of STAU1 mRNA (PMID 28111341)
- [Cadmium Chloride results in increased abundance of Cadmium] which results in increased expression of STBD1 mRNA (PMID 37236586)
- benzyloxycarbonylvalyl-alanyl-aspartyl fluoromethyl ketone inhibits the reaction [Cadmium results in decreased expression of STC2 protein] (PMID 33396178)
- pyrazolanthrone promotes the reaction [Cadmium results in decreased expression of STC2 protein] (PMID 33396178)
- [Cadmium Chloride results in increased abundance of Cadmium] which affects the expression of STEAP2 mRNA (PMID 28111341)
- [Cadmium Chloride results in increased abundance of Cadmium] which results in increased expression of STEAP2 mRNA (PMID 37236586)
- [Cadmium Chloride results in increased abundance of Cadmium] which results in increased expression of STEAP4 mRNA (PMID 37325564)
- [Cadmium Chloride results in increased abundance of Cadmium] which results in decreased expression of STEEP1 mRNA (PMID 37236586)
- [Cadmium Chloride results in increased abundance of Cadmium] which results in increased expression of STIM1 mRNA (PMID 37236586)
- [Cadmium Chloride results in increased abundance of Cadmium] which results in increased expression of STIM2 mRNA (PMID 37236586)
- [Cadmium Chloride results in increased abundance of Cadmium] which affects the expression of STIMATE mRNA (PMID 37236586)
- [Cadmium Chloride results in increased abundance of Cadmium] which results in increased expression of STING1 mRNA (PMID 28111341)
- [Cadmium Chloride results in increased abundance of Cadmium] which results in decreased expression of STIP1 mRNA (PMID 37325564)
- [Cadmium Chloride results in increased abundance of Cadmium] which results in decreased expression of STK11 mRNA (PMID 37236586)
- [Cadmium Chloride results in increased abundance of Cadmium] which results in increased expression of STK11 mRNA (PMID 28111341)
- [Cadmium Chloride results in increased abundance of Cadmium] which affects the expression of STK16 mRNA (PMID 28111341)
- [Cadmium Chloride results in increased abundance of Cadmium] which results in increased expression of STK16 mRNA (PMID 37236586)
- [Cadmium Chloride results in increased abundance of Cadmium] which results in increased expression of STK17B mRNA (PMID 37236586)
- [Cadmium Chloride results in increased abundance of Cadmium] which results in decreased expression of STK24 mRNA (PMID 37236586)
- [Cadmium Chloride results in increased abundance of Cadmium] which results in decreased expression of STK3 mRNA (PMID 37236586)
- [Cadmium Chloride results in increased abundance of Cadmium] which results in increased expression of STK35 mRNA (PMID 37236586)
- [Cadmium Chloride results in increased abundance of Cadmium] which results in increased expression of STK38L mRNA (PMID 28111341)
- [Cadmium Chloride results in increased abundance of Cadmium] which results in increased expression of STMN1 mRNA (PMID 37236586)
- [Cadmium Chloride results in increased abundance of Cadmium] which results in increased expression of STOML1 mRNA (PMID 37325564)
- [Cadmium Chloride results in increased abundance of Cadmium] which results in decreased expression of STOX2 mRNA (PMID 37325564)
- [Cadmium Chloride results in increased abundance of Cadmium] which results in decreased expression of STRA6L mRNA (PMID 37236586)
- Cadmium promotes the reaction [Dietary Fats results in decreased expression of STRA8 protein] (PMID 36084736)
- Dietary Fats promotes the reaction [Cadmium results in decreased expression of STRA8 mRNA] (PMID 36084736)
- Dietary Fats promotes the reaction [Cadmium results in decreased expression of STRA8 protein] (PMID 36084736)
- Palmitic Acid promotes the reaction [Cadmium results in decreased expression of STRA8 mRNA] (PMID 36084736)
- Palmitic Acid promotes the reaction [Cadmium results in decreased expression of STRA8 protein] (PMID 36084736)
- phenyl-N-tert-butylnitrone inhibits the reaction [Palmitic Acid promotes the reaction [Cadmium results in decreased expression of STRA8 mRNA]] (PMID 36084736)
- YTHDF2 protein affects the reaction [Palmitic Acid promotes the reaction [Cadmium results in decreased expression of STRA8 mRNA]] (PMID 36084736)
- YTHDF2 protein affects the reaction [Palmitic Acid promotes the reaction [Cadmium results in decreased expression of STRA8 protein]] (PMID 36084736)
- [Cadmium Chloride results in increased abundance of Cadmium] which results in increased expression of STUB1 mRNA (PMID 37236586)
- [Cadmium Chloride results in increased abundance of Cadmium] which results in increased expression of STX12 mRNA (PMID 37236586)
- [Cadmium Chloride results in increased abundance of Cadmium] which results in decreased expression of STX16 mRNA (PMID 37236586)
- [Cadmium Chloride results in increased abundance of Cadmium] which results in decreased expression of STX3 mRNA (PMID 37236586)
- [Cadmium Chloride results in increased abundance of Cadmium] which results in decreased expression of STX4A mRNA (PMID 37236586, 37325564)
- [Cadmium Chloride results in increased abundance of Cadmium] which results in decreased expression of STX7 mRNA (PMID 37236586)
- [Cadmium Chloride results in increased abundance of Cadmium] which results in increased expression of STXBP4 mRNA (PMID 37236586)
- [Cadmium Chloride results in increased abundance of Cadmium] which results in increased expression of STXBP6 mRNA (PMID 37236586)
- [Cadmium Chloride results in increased abundance of Cadmium] which results in increased expression of STYX mRNA (PMID 28111341)
- [Cadmium Chloride results in increased abundance of Cadmium] which results in increased expression of SUCLA2 mRNA (PMID 37236586)
- [Cadmium Chloride results in increased abundance of Cadmium] which results in increased expression of SUCLG1 mRNA (PMID 37236586)
- [Cadmium Chloride results in increased abundance of Cadmium] which results in decreased expression of SUCO mRNA (PMID 37236586)
- [Cadmium Chloride results in increased abundance of Cadmium] which results in increased expression of SUCO mRNA (PMID 37325564)
- [Cadmium Chloride results in increased abundance of Cadmium] which results in decreased expression of SUDS3 mRNA (PMID 37325564)
- [Cadmium Chloride results in increased abundance of Cadmium] which results in increased expression of SUDS3 mRNA (PMID 28111341)
- [Cadmium Chloride results in increased abundance of Cadmium] which results in decreased expression of SUFU mRNA (PMID 37236586)
- [Cadmium Chloride results in increased abundance of Cadmium] which results in decreased expression of SULF2 mRNA (PMID 37236586)
- [Cadmium Chloride results in increased abundance of Cadmium] which results in increased expression of SULT1B1 mRNA (PMID 37236586)
- [Cadmium Chloride results in increased abundance of Cadmium] which results in decreased expression of SULT1D1 mRNA (PMID 37236586)
- [Cadmium Chloride results in increased abundance of Cadmium] which results in increased expression of SULT2A8 mRNA (PMID 37236586)
- [Cadmium Chloride results in increased abundance of Cadmium] which results in increased expression of SULT5A1 mRNA (PMID 37236586)
- [Cadmium Chloride results in increased abundance of Cadmium] which results in decreased expression of SUN2 mRNA (PMID 37236586)
- [Cadmium Chloride results in increased abundance of Cadmium] which results in increased expression of SUPT6 mRNA (PMID 28111341)
- [Cadmium Chloride results in increased abundance of Cadmium] which results in increased expression of SURF1 mRNA (PMID 37236586)
- [Cadmium Chloride results in increased abundance of Cadmium] which results in decreased expression of SUSD1 mRNA (PMID 37236586, 37325564)
- [Cadmium Chloride results in increased abundance of Cadmium] which results in decreased expression of SUSD2 mRNA (PMID 37325564)
- [Cadmium Chloride results in increased abundance of Cadmium] which results in increased expression of SUSD3 mRNA (PMID 37236586, 37325564)
- [Cadmium Chloride results in increased abundance of Cadmium] which results in decreased expression of SUSD6 mRNA (PMID 37236586)
- [Cadmium Chloride results in increased abundance of Cadmium] which results in increased expression of SUV39H2 mRNA (PMID 37236586)
- [Cadmium Chloride results in increased abundance of Cadmium] which results in increased expression of SWI5 mRNA (PMID 37236586)
- [Cadmium co-treated with Dietary Fats] results in decreased expression of SYCP3 protein (PMID 36084736)
- Dietary Fats promotes the reaction [Cadmium results in decreased expression of SYCP3 mRNA] (PMID 36084736)
- [Cadmium Chloride results in increased abundance of Cadmium] which results in decreased expression of SYF2 mRNA (PMID 37236586)
- [Cadmium Chloride results in increased abundance of Cadmium] which results in decreased expression of SYN2 protein (PMID 32735850)
- Curcumin inhibits the reaction [[Cadmium Chloride results in increased abundance of Cadmium] which results in decreased expression of SYN2 protein] (PMID 32735850)
- Pioglitazone inhibits the reaction [[Cadmium Chloride results in increased abundance of Cadmium] which results in decreased expression of SYN2 protein] (PMID 32735850)
- [Cadmium Chloride results in increased abundance of Cadmium] which results in decreased expression of SYNCRIP mRNA (PMID 37236586)
- [Cadmium Chloride results in increased abundance of Cadmium] which results in increased expression of SYNDIG1L mRNA (PMID 37325564)
- [Cadmium Chloride results in increased abundance of Cadmium] which results in decreased expression of SYNE1 mRNA (PMID 37236586)
- [Cadmium Chloride results in increased abundance of Cadmium] which results in increased expression of SYNE3 mRNA (PMID 37236586)
- [Cadmium Chloride results in increased abundance of Cadmium] which affects the expression of SYNM mRNA (PMID 28111341)
- [Cadmium Chloride results in increased abundance of Cadmium] which results in decreased expression of SYP mRNA (PMID 30614199)
- [Cadmium Chloride results in increased abundance of Cadmium] which results in decreased expression of SYP protein (PMID 30614199)
- [Cadmium Chloride results in increased abundance of Cadmium] which results in decreased expression of SYPL1 mRNA (PMID 37236586)
- [Cadmium Chloride results in increased abundance of Cadmium] which results in increased expression of SYT1 mRNA (PMID 37236586)
- [Cadmium Chloride results in increased abundance of Cadmium] which results in decreased expression of SYT8 mRNA (PMID 37325564)
- [Cadmium Chloride results in increased abundance of Cadmium] which results in decreased expression of SYTL1 mRNA (PMID 28111341)
- [Cadmium Chloride results in increased abundance of Cadmium] which results in increased expression of SZRD1 mRNA (PMID 28111341)
- [Cadmium Chloride results in increased abundance of Cadmium] which results in decreased expression of TAB2 mRNA (PMID 37236586)
- [Cadmium Chloride results in increased abundance of Cadmium] which results in decreased expression of TAB3 mRNA (PMID 37236586)
- [Cadmium Chloride results in increased abundance of Cadmium] which results in decreased expression of TACC1 mRNA (PMID 37236586)
- [Cadmium Chloride results in increased abundance of Cadmium] which results in increased expression of TADA2A mRNA (PMID 37236586)
- [Cadmium Chloride results in increased abundance of Cadmium] which results in increased expression of TAF1A mRNA (PMID 37236586)
- [Cadmium Chloride results in increased abundance of Cadmium] which results in increased expression of TAF1D mRNA (PMID 37236586)
- [Cadmium Chloride results in increased abundance of Cadmium] which results in decreased expression of TAF2 mRNA (PMID 37236586)
- [Cadmium Chloride results in increased abundance of Cadmium] which results in decreased expression of TAF4 mRNA (PMID 37325564)
- [Cadmium Chloride results in increased abundance of Cadmium] which results in decreased expression of TAF4B mRNA (PMID 37236586)
- [Cadmium Chloride results in increased abundance of Cadmium] which results in increased expression of TAF4B mRNA (PMID 37325564)
- [Cadmium Chloride results in increased abundance of Cadmium] which results in increased expression of TAF5 mRNA (PMID 37236586)
- [Cadmium Chloride results in increased abundance of Cadmium] which results in increased expression of TAF7L mRNA (PMID 37325564)
- [Cadmium Chloride results in increased abundance of Cadmium] which results in decreased expression of TAGLN mRNA (PMID 37325564)
- [Cadmium Chloride results in increased abundance of Cadmium] which results in increased expression of TALDO1 mRNA (PMID 37236586)
- [Cadmium Chloride results in increased abundance of Cadmium] which results in decreased expression of TANC2 mRNA (PMID 37236586)
- [Cadmium Chloride results in increased abundance of Cadmium] which results in decreased expression of TAOK1 mRNA (PMID 37236586)
- [Cadmium Chloride results in increased abundance of Cadmium] which results in decreased expression of TAP1 mRNA (PMID 37325564)
- [Cadmium Chloride results in increased abundance of Cadmium] which results in increased expression of TAP1 mRNA (PMID 37236586)
- [Cadmium Chloride results in increased abundance of Cadmium] which results in decreased expression of TAPBP mRNA (PMID 37325564)
- [Cadmium Chloride results in increased abundance of Cadmium] which results in increased expression of TAPBP mRNA (PMID 28111341)
- [Cadmium Chloride results in increased abundance of Cadmium] which affects the expression of TARDBP mRNA (PMID 28111341)
- [Cadmium Chloride results in increased abundance of Cadmium] which results in decreased expression of TARDBP mRNA (PMID 37236586)
- [Cadmium Chloride results in increased abundance of Cadmium] which results in decreased expression of TARS1 mRNA (PMID 37236586)
- [Cadmium Chloride results in increased abundance of Cadmium] which results in increased expression of TAS1R3 mRNA (PMID 37236586)
- [Cadmium Chloride results in increased abundance of Cadmium] which results in decreased expression of TASOR2 mRNA (PMID 37236586)
- [Cadmium Chloride results in increased abundance of Cadmium] which results in decreased expression of TAT mRNA (PMID 37236586)
- [Cadmium Chloride results in increased abundance of Cadmium] which results in increased expression of TBC1D10A mRNA (PMID 37236586)
- [Cadmium Chloride results in increased abundance of Cadmium] which results in decreased expression of TBC1D12 mRNA (PMID 37236586)
- [Cadmium Chloride results in increased abundance of Cadmium] which results in decreased expression of TBC1D15 mRNA (PMID 37236586)
- [Cadmium Chloride results in increased abundance of Cadmium] which results in increased expression of TBC1D16 mRNA (PMID 37236586)
- [Cadmium Chloride results in increased abundance of Cadmium] which results in increased expression of TBC1D22B mRNA (PMID 37236586)
- [Cadmium Chloride results in increased abundance of Cadmium] which results in decreased expression of TBC1D23 mRNA (PMID 37236586)
- [Cadmium Chloride results in increased abundance of Cadmium] which results in decreased expression of TBC1D24 mRNA (PMID 37325564)
- [Cadmium Chloride results in increased abundance of Cadmium] which results in increased expression of TBC1D2B mRNA (PMID 37236586)
- [Cadmium Chloride results in increased abundance of Cadmium] which results in increased expression of TBC1D30 mRNA (PMID 37236586)
- [Cadmium Chloride results in increased abundance of Cadmium] which results in increased expression of TBC1D32 mRNA (PMID 37236586)
- [Cadmium Chloride results in increased abundance of Cadmium] which results in increased expression of TBC1D4 mRNA (PMID 37236586)
- [Cadmium Chloride results in increased abundance of Cadmium] which results in decreased expression of TBCC mRNA (PMID 37236586)
- [Cadmium Chloride results in increased abundance of Cadmium] which results in increased expression of TBCCD1 mRNA (PMID 37236586)
- [Cadmium Chloride results in increased abundance of Cadmium] which results in increased expression of TBCEL mRNA (PMID 37236586)
- [Cadmium Chloride results in increased abundance of Cadmium] which results in decreased expression of TBK1 mRNA (PMID 37236586)
- [Cadmium Chloride results in increased abundance of Cadmium] which results in decreased expression of TBL1XR1 mRNA (PMID 37236586)
- [Cadmium Chloride results in increased abundance of Cadmium] which results in decreased expression of TBX3 mRNA (PMID 37236586)
- [Cadmium Chloride results in increased abundance of Cadmium] which results in increased expression of TBXAS1 mRNA (PMID 37236586)
- [Cadmium Chloride results in increased abundance of Cadmium] which results in increased expression of TCEA1 mRNA (PMID 37236586)
- [Cadmium Chloride results in increased abundance of Cadmium] which results in increased expression of TCEA3 mRNA (PMID 37236586)
- [Cadmium Chloride results in increased abundance of Cadmium] which results in increased expression of TCEANC2 mRNA (PMID 37236586)
- [Cadmium Chloride results in increased abundance of Cadmium] which results in increased expression of TCERG1 mRNA (PMID 28111341)
- [Cadmium Chloride results in increased abundance of Cadmium] which results in decreased expression of TCF20 mRNA (PMID 28111341)
- [Cadmium Chloride results in increased abundance of Cadmium] which results in decreased expression of TCF3 mRNA (PMID 28111341)
- [Cadmium Chloride results in increased abundance of Cadmium] which results in increased expression of TCF4 mRNA (PMID 37236586)
- [Cadmium Chloride results in increased abundance of Cadmium] which results in decreased expression of TCHH mRNA (PMID 37236586)
- [Cadmium Chloride results in increased abundance of Cadmium] which results in increased expression of TCHP mRNA (PMID 37236586)
- [Cadmium Chloride results in increased abundance of Cadmium] which results in decreased expression of TCIM mRNA (PMID 37236586)
- [Cadmium Chloride results in increased abundance of Cadmium] which results in increased expression of TCP11L1 mRNA (PMID 37236586)
